Cyclopropanecarboxylate
KEGG compound C16267

Properties:
- Formula: C4H6O2
- Exact mass: 86.0368
- Mol weight: 86.09

Reactions:
- Cyclopropanecarboxylate + CoA + ATP <=> Cyclopropanecarboxyl-CoA + ADP + Orthophosphate (R07828, EC 6.2.1.-)

Pathways:
- Aminobenzoate degradation (map00627)
- Microbial metabolism in diverse environments (map01120)

Cross-references:
- CAS: 1759-53-1
- PubChem: 47205575
- ChEBI: 23500
- PDB-CCD: ZPJ[PDBj]
- J-GLOBAL: J23.483D
